IDBG-546734: innate immunity interactions
Curated in InnateDB. Organism: Homo sapiens.

IDBG-546734 interacts with EGR1 (physical association; IDBG-546734 dna). chromatin immunoprecipitation assay, lymphocyte, chronic myeloid leukemia cell line, PMID 20811575